MNXR148883: R04650

Reaction: GD1a (MNXM1105969) + H2O (WATER) = N-acetylneuraminate (MNXM1106046) + GM1 (MNXM727104)
Not balanced or not checked.
Compounds:
- GD1a (MNXM1105969; seedM:cpd02999), C67H111N4O39*, charge -2, SMILES [*]C(=O)N[C@@H](CO[C@@H]1O[C@H](CO)[C@@H](O[C@@H]2O[C@H](CO)[C@H](O[C@@H]3O[C@H](CO)[C@H](O)[C@H](O[C@@H]4O[C@H](CO)[C@H](O)[C@H](O[C@]5(C(=O)[O-])C[C@H](O)[C@@H](NC(C)=O)[C@H]([C@H](O)[C@H](O)CO)O5)[C@H]4O)[C@H]3NC(C)=O)[C@H](O[C@]3(C(=O)[O-])C[C@H](O)[C@@H](NC(C)=O)[C@H]([C@H](O)[C@H](O)CO)O3)[C@H]2O)[C@H](O)[C@H]1O)[C@H](O)/C=C/CCCCCCCCCCCCC
- H2O (WATER; mnx:WATER), H2O, charge 0, SMILES [H]O[H]
- N-acetylneuraminate (MNXM1106046; chebi:35418), C11H18NO9, charge -1, SMILES CC(=O)N[C@H]1[C@H]([C@H](O)[C@H](O)CO)OC(O)(C(=O)[O-])C[C@@H]1O
- GM1 (MNXM727104; seedM:cpd12640), C56H95N3O31*, charge -1, SMILES [*]C(=O)N[C@@H](CO[C@@H]1O[C@H](CO)[C@@H](O[C@@H]2O[C@H](CO)[C@H](O[C@@H]3O[C@H](CO)[C@H](O)[C@H](O[C@@H]4O[C@H](CO)[C@H](O)[C@H](O)[C@H]4O)[C@H]3NC(C)=O)[C@H](O[C@]3(C(=O)[O-])C[C@H](O)[C@@H](NC(C)=O)[C@H]([C@H](O)[C@H](O)CO)O3)[C@H]2O)[C@H](O)[C@H]1O)[C@H](O)/C=C/CCCCCCCCCCCCC
EC numbers: 3.2.1.18 (exo-alpha-sialidase)

The same reaction in each source database:
- ModelSEED rxn06760 (R04650): Neu5Ac + GM1 = H2O + GD1a
